Loxapine
Cavia porcellus, Comparative Toxicogenomics Database, MeSH D008152

Loxapine binds to protein:
- DRD2 (PMID 6147851)
